Pathway: AMP biosynthesis via de novo pathway
Organism: Micrococcus luteus (strain ATCC 4698 / DSM 20030 / JCM 1464 / CCM 169 / CCUG 5858 / IAM 1056 / NBRC 3333 / NCIMB 9278 / NCTC 2665 / VKM Ac-2230) (Micrococcus lysodeikticus)

Class: Purine metabolism

Sub-pathway: AMP from IMP
Step 1 of 2: Adenylosuccinate synthetase, gene purA (Mlut_02210), UniProt C5C8H9, EC 6.3.4.4
  IMP + L-aspartate + GTP = N(6)-(1,2-dicarboxyethyl)-AMP + GDP + phosphate + 2 H(+) [RHEA:15753]
  Cofactors: Mg(2+)
  Location: Cytoplasm
  Function: Plays an important role in the de novo pathway of purine nucleotide biosynthesis. Catalyzes the first committed step in the biosynthesis of AMP from IMP.
  Evidence for the pathway: by sequence model
